Caption: Schematic of sphingolipid biosynthesis pathway. Metabolites are indicated in italics, enzymes indicated in bold, and C. elegans enzyme names are indicated in purple [58]. Presence of enzymes from humans, C. elegans, yeast (Saccharomyces cerevisiae), and N. parisii was determined with BLAST, using a threshold E‐value of greater than 10−5 [59]. The presence of the enzyme is indicated by a colored circle corresponding to the legend at the left
Paper: Microsporidia infection alters C. elegans lipid levels. Hala Tamim El Jarkass, et al. PLoS One. 2025;20(7). PMC12212544, F4
Pathway figure: Sphingolipid biosynthetic pathway
